S-adenosyl-L-methionine biosynthesis in Clostridium botulinum (strain Kyoto / Type A2)

Class: Amino-acid biosynthesis

Sub-pathway: S-adenosyl-L-methionine from L-methionine
Step 1 of 1: S-adenosylmethionine synthase, gene metK (CLM_0216), UniProt C1FQQ5, EC 2.5.1.6
  L-methionine + ATP + H2O = S-adenosyl-L-methionine + phosphate + diphosphate [RHEA:21080]
  Cofactors: Mg(2+), K(+)
  Location: Cytoplasm
  Evidence for the pathway: by sequence model
